Reaction catalysed:
- UDP-glucose + 5,7,3',4'-tetrahydroxyflavone = UDP + 7-O-beta-D-glucosyl-5,7,3',4'-tetrahydroxyflavone
Rhea reactions: luteolin + UDP-alpha-D-glucose = luteolin 7-O-beta-D-glucoside + UDP + H(+) (RHEA:19577); apigenin + UDP-alpha-D-glucose = apigenin 7-O-beta-D-glucoside + UDP + H(+) (RHEA:59760)

Swiss-Prot proteins (2 in 1 organisms):
- Punica granatum (Pomegranate): UGT84A23 (A0A193AUF6), UGT84A24 (A0A193AU77)

This is EC 2.4.1.81, flavone 7-O-beta-glucosyltransferase.
Other names: UDP-glucose-apigenin beta-glucosyltransferase; UDP-glucose-luteolin beta-D-glucosyltransferase
Class: Transferases (EC 2.-.-.-) > Glycosyltransferases (EC 2.4.-.-) > Hexosyltransferases (EC 2.4.1.-)
Comments:
- A number of flavones, flavonones and flavonols can function as acceptors.
- Different from EC 2.4.1.91.
